Receptor: Lrrtm3
Organism: Mus musculus
Protein name: Leucine-rich repeat transmembrane neuronal protein 3

Ligands in cell-cell communication lists:
1. Nrxn1 (Neurexin-1): listed by CellChatDB v2, ConnectomeDB2025; NRXN signalling; cell-cell contact; PMID 20519524, 20064387, 20064388, 26776509
2. Nrxn2 (Neurexin-2): listed by CellChatDB v2; NRXN signalling; cell-cell contact; PMID 20519524, 20064387, 20064388
3. Nrxn3 (Neurexin-3): listed by CellChatDB v2; NRXN signalling; cell-cell contact; PMID 20519524, 20064387, 20064388